enabled by atp13a2 Drer
GO-CAM causal activity model. Organism: Danio rerio.
Gene products: atp13a2

Activities:
1. activity of atp13a2 [PMID 32529115]
   is causally upstream of or within neuron cellular homeostasis [PMID 32529115]